Possible Homo sapiens genes, matched automatically to the figure's text: APOE, ABCA1, ANXA5, MEGF10, GULP1, ANXA1
Possible Mus musculus genes, matched automatically to the figure's text: Apoe, Abca1, Anxa5, Megf10, Gulp1, Anxa1

Caption: The mechanism of ABCA1 in atherosclerosis. ABCA1 promotes cholesterol efflux by binding to apoA-I and enhancing apoE secretion and lipidation. ABCA1 suppresses the proinflammatory response via multiple mechanisms, including promoting microparticle and exosome secretion; binding to apoA-I to reduce the NF-κB pathway; promoting LPC, PtdSer, ANXA1, ANXA5, MEGF10, GULP1, and TG2 expression to enhance apoptotic cell clearance; suppressing ROS levels; and reducing the common β subunit of GM-CSF and IL-3 receptor-mediated HSPC proliferation and extramedullary hematopoiesis. ABCA1 can form several regulatory feedback axes with ANXA1, MEGF10, and GULP1. Apoptotic cell clearance increases cholesterol efflux and anti-inflammatory activities by enhancing ABCA1 expression.
Paper: New Horizons for the Roles and Association of APE1/Ref-1 and ABCA1 in Atherosclerosis. Wujun Chen, et al. J Inflamm Res. 2021;14:5251-5271. PMC8526300, F2
Pathway figure: New Horizons for the Roles and Association of APE1/Ref-1 and ABCA1 in Atherosclerosis
